Reaction catalysed:
- L-lysine + H(+) = cadaverine + CO2
Rhea reactions: L-lysine + H(+) = cadaverine + CO2 (RHEA:22352)
Cofactors recorded on its proteins: pyridoxal 5'-phosphate (10)
Pathways recorded on its proteins:
- Amine and polyamine biosynthesis; putrescine biosynthesis via L-ornithine pathway; putrescine from L-ornithine (2)
- Amine and polyamine biosynthesis (2)
- Alkaloid biosynthesis; nicotine biosynthesis (1)

Swiss-Prot proteins (11 in 9 organisms):
- Escherichia coli (strain K12): ldcC (P52095), cadA (P0A9H3)
- Escherichia coli O157:H7: cadA (P0A9H4)
- Hafnia alvei: P05033
- Nicotiana glutinosa (Tobacco): ODC (Q9FPK5)
- Phlegmariurus tetrastichus (Tropical firmoss) (Lycopodium tetrastichum): LDC1 (A0A8F1SZZ8), LDC2 (A0A8F1NN86)
- Pseudomonas aeruginosa (strain ATCC 15692 / DSM 22644 / CIP 104116 / JCM 14847 / LMG 12228 / 1C / PRS 101 / PAO1): ldcA (Q9I2S7)
- Salmonella typhi: cadA (P0A1Z1)
- Salmonella typhimurium (strain LT2 / SGSC1412 / ATCC 700720): cadA (P0A1Z0)
- Selenomonas ruminantium: ldc (O50657)

This is EC 4.1.1.18, lysine decarboxylase.
Other names: L-lysine carboxy-lyase
Class: Lyases (EC 4.-.-.-) > Carbon-carbon lyases (EC 4.1.-.-) > Carboxy-lyases (EC 4.1.1.-)
Comments:
- Also acts on 5'-hydroxy-L-lysine.
